Resistance of ERBB2 KD mutants to sapitinib

Organism: Homo sapiens
Source: Reactome R-HSA-9665244

This pathway describes resistance of ERBB2 KD mutants to tyrosine kinase inhibitor sapitinib (Nagano et al. 2018).
Evidence (PubMed): 29967253

Parent pathway: Drug resistance in ERBB2 KD mutants

Steps:

Step 1. ERBB2 T862A does not bind sapitinib
Failed reaction: it does not take place, and no products form. Normal inputs: ERBB2 T862A:ERBIN:HSP90:CDC37 [plasma membrane] + Sapitinib [cytosol]
The following ERBB2 KD mutants are resistant to sapitinib:
ERBB2 T862A (Nagano et al. 2018);
Where:
  ERBB2 T862A:ERBIN:HSP90:CDC37 = complex of HSP90, ERBB2 T862A, CDC37 homodimer, ERBIN
  HSP90 = complex of 2 HSP90AA1(2-732)
  CDC37 homodimer = complex of 2 CDC37
  Sapitinib = sapitinib [Guide to Pharmacology:7717]
Evidence (PubMed): 29967253

Genes (4): CDC37, ERBB2, ERBIN, HSP90AA1